EC 4.6.1.23: ribotoxin (BRENDA) (part 1 of 2)

Protein in Aspergillus giganteus: filamentous fungus, mold [Endo 1982, Endo 1983, Wool 1984, Stirpe 1988, Ling 1994, Cheung 1996, Sylvester 1997, Hwu 2000, Xu 2000, Masip 2001, Larsson 2002]; MDH 18894; filamentous fungus, mold [Gasset 1995, Lacadena 1995, Hao 1998, Lacadena 1998, Lacadena 1999, Olmo 2001, Liu 2002]; sar (P00655) (filamentous fungus, mold) [Perez-Canadillas 2000, Garcia-Ortega 2002]; studied in [Garcia-Mayoral 2005, Alford 2009, Garcia-Ortega 2010, Carreras-Sangra 2012, Miller 1988, Marchant 1994, Chan 1983]; sar (P00655) [Alvarez-Garcia 2006, Herrero-Galan 2008, Siemer 2004, Miller 1991]
Natural substrates and products in Aspergillus giganteus: rRNA + H2O -> ? [Endo 1982, Endo 1983, Wool 1984, Stirpe 1988, Ling 1994, Gasset 1995, Lacadena 1995, Cheung 1996, Sylvester 1997, Hao 1998, Lacadena 1998, Lacadena 1999, Hwu 2000, Perez-Canadillas 2000, Xu 2000, Masip 2001, Olmo 2001, Garcia-Ortega 2002, Larsson 2002, Liu 2002]
Substrates and products in Aspergillus giganteus: 28 S rRNA + H2O -> alpha-fragment from the 3' end of 28S rRNA (rat liver 28S rRNA) [Endo 1982, Hao 1998, Xu 2000]; cytotoxic protein that inhibits eukaryotic elongation factor 1 catalyzed binding of aminoacyl-tRNA to ribosomes as a result of cleaving a fragment from the large RNA in the 60 S ribosomal subunit [Endo 1982, Wool 1984]; yeast 25S RNA + H2O -> ? [Endo 1982]; with rat liver ribosomes or 60S ribosomal subunits as substrates alpha-sarcin cleaves a single oligonucleotide of about 488 residues, the alpha-fragment from the 3' end of 28 S rRNA, 40 S ribosomal subunits are not affected by the enzyme, hydrolysis of DNA requires large amounts of the toxin [Endo 1983]; RNA + H2O -> ? (with total rRNA as substrate alpha-sarcin causes extensive progressive digestion of nucleic acids) [Endo 1983]; 28 S rRNA + H2O -> alpha-fragment from the 3' end of 28S rRNA [Wool 1984, Lacadena 1995, Sylvester 1997, Masip 2001, Garcia-Ortega 2002]; alpha-sarcin site nucleotide sequence is identical in the large rRNAs of cytoplasmic ribosomes from a range of evolutionary diverse organisms, evolutionarily conserved in all eukaryotes and prokaryotes so far tested [Wool 1984, Lacadena 1995, Perez-Canadillas 2000]; RNA + H2O -> ? (hydrolyzes naked RNA at purines in both single-and double-stranded regions) [Wool 1984, Hwu 2000, Garcia-Ortega 2002]; yeast 26 S RNA + H2O -> ? (alpha-sarcin cleaves the phosphodiester bond between the guanine residue at position 3025 and the adenine residue at position 3026) [Stirpe 1988]; supercoiled double-stranded DNA + H2O -> nicked circular conformation of DNA (no effect on linear DNA; product: at low concentrations, further into a linear form at high concentrations) [Ling 1994]; specific ribonuclease activity against ribosomal RNA causes ribosome disruption and subsequent protein biosynthesis inhibition [Gasset 1995]; 28 S rRNA + H2O -> alpha-fragment from the 3' end of 28S rRNA (mini-stem-loop RNA) [Cheung 1996]; major type II ribotoxin [Cheung 1996]; RNA + H2O -> ? [Cheung 1996]; supercoiled double-stranded DNA + H2O -> nicked circular conformation of DNA [Cheung 1996]; alpha-sarcin cleavage site lies between a guanosine and adenosine residue in the sequence AGUACGAG AGGAAG [Sylvester 1997]; mechanism of action is hydrolysis of a phosphodiester bond between G-4325 and A-4326 of rat 28S ribosomal RNA producing an alpha-fragment from the 3' end of 28S rRNA [Hao 1998]; ApA + H2O -> 3'-AMP + adenosine [Lacadena 1998, Lacadena 1999, Masip 2001, Alvarez-Garcia 2006, Herrero-Galan 2008]
Substrates and products in Aspergillus giganteus: GpA + H2O -> 3'-GMP (hydrolysis of the 3'-5' phosphodiester bond of the substrate yields 2',3'-cyclic adenosine mononucleotide, this intermediate is converted into the corresponding 3'-monophosphate derivative as the final product of the reaction) [Lacadena 1998]; acts as a cyclizing ribonuclease [Lacadena 1998, Lacadena 1999, Masip 2001]; arginine 121 is a crucial residue for the specific cytotoxic activity of alpha-sarcin [Masip 2001]; 28 S rRNA + H2O -> alpha-fragment from the 3' end of 28S rRNA (human rhabdomyosarcoma 28S rRNA) [Olmo 2001]; induction of cell death via apoptosis [Olmo 2001]; deletion mutant delta(7-22) exhibits activity against naked rRNA and synthetic substrates but lacks the specific ability of the wild-type protein to degrade rRNA in intact ribosomes [Garcia-Ortega 2002]; alpha-sarcin modifies neighbouring sites in the sarcin/ricin loop of 28S rRNA, destroying the necessary dynamic flexibility of the ribosome, inhibiting the elongation factor assisted steps of the elongation cycle [Larsson 2002]; CpC + H2O -> ? [Herrero-Galan 2008]; 23S rRNA + H2O -> ? (cleavage of sarcin-ricin loop of 23S rRNA inhibits in vitro translation, slightly affects binding of elongation factor Tu ternary complex to the ribosome, inhibits elongation factor G binding, and consequently GTP hydrolysis and mRNA-tRNA translocation) [Garcia-Ortega 2010]; 70S ribosomes + H2O -> ? [Garcia-Ortega 2010]; Escherichia coli 28S rRNA containing guanosine-adenosine pair + H2O -> an [RNA fragment]-3'-adenosine-3'-phosphate + a 5'-a hydroxy-guanosine-3'-[RNA fragment] [Miller 1988, Miller 1991]; the rate of cleavage is comparable both in presence and in absence of ribosomal proteins. More complete cleavage is observed in the absence of ribosomal proteins [Miller 1988]; Saccharomyces cerevisiae 28S rRNA containing guanosine-adenosine pair + H2O -> an [RNA fragment]-3'-adenosine-3'-phosphate + a 5'-a hydroxy-guanosine-3'-[RNA fragment] [Miller 1988]; poly(A) + H2O -> ? [Siemer 2004]; ribosomes + H2O -> ? [Siemer 2004]; sarcin/ricin ribosomal loop RNA + H2O -> ? [Siemer 2004]; Escherichia coli 23S rRNA containing guanosine-adenosine pair + H2O -> an [RNA fragment]-3'-adenosine-3'-phosphate + a 5'-a hydroxy-guanosine-3'-[RNA fragment] [Marchant 1994]; Rattus norvegicus 28S rRNA containing guanosine-adenosine pair + H2O -> an [RNA fragment]-3'-adenosine-3'-phosphate + a 5'-a hydroxy-guanosine-3'-[RNA fragment] (alpha-sarcin hydrolyzes a phosphodiester bond on the 3' side of a guanine residue 393 nucleotides from the 3' end. The alpha-sarcin domain is composed of a purine-rich sequence of 14 highly conserved nucleotides) [Chan 1983]
Metals and ions in Aspergillus giganteus: Mg2+ (activates hydrolysis of DNA) [Endo 1983]; Mg2+ (for ribosome cleavage) [Garcia-Ortega 2010]
Inhibitors (-) in Aspergillus giganteus: Mg2+ (inhibits hydrolysis of RNA) [Endo 1983]; Sodium dodecyl sulfate (reversible inhibition of ribonuclease activity, irreversible inhibition of deoxyribonuclease activity) [Cheung 1996]; Cibacron blue F3GA [Hao 1998]; elongation factor G the transitory binding of elongation factor G and GDP to the ribosome inhibits the rate of alpha-sarcin cleavage. The stabilization of this binding with fusidic acid completely prevents alpha-sarcin cleavage [Miller 1991]; GDP the transitory binding of elongation factor G and GDP to the ribosome inhibits the rate of alpha-sarcin cleavage. The stabilization of this binding with fusidic acid completely prevents alpha-sarcin cleavage [Miller 1991]; Thiostrepton irreversible binding of the antibiotic thiostrepton to the Escherichia coll ribosome decreases the rate of cleavage by alpha-sarcin approximately 2fold [Miller 1991]
KM in Aspergillus giganteus: 0.0036 mM for GpA (pH 7.0, 25°C) [Lacadena 1998]; 0.04 mM for ApA (pH 7.0, 25°C) [Lacadena 1998]; 0.038 mM for ApA (pH 7.0, 37°C, mutant H50Q) [Lacadena 1999]; 0.04 mM for ApA (pH 7.0 or pH 5.0, 37°C) [Lacadena 1999]; 0.045 mM for ApA (pH 5.0, 37°C, mutant H50Q) [Lacadena 1999]; 0.027 mM for ApA (pH 5.0, 37°C, mutant R121Q) [Masip 2001]; 0.036 mM for ApA (pH 5.0, 37°C, mutant R121K) [Masip 2001]; 0.04 mM for ApA (pH 5.0, 37°C, wild-type) [Masip 2001]; 0.04 mM for ApA (wild-type) [Alvarez-Garcia 2006]; 0.043 mM for ApA (Y48F mutant) [Alvarez-Garcia 2006]; 0.04 mM for ApA [Herrero-Galan 2008]; 0.422 mM for CpC [Herrero-Galan 2008]
kcat in Aspergillus giganteus: 0.917 s-1 for 28 S rRNA (pH 7.5, 37°C) [Endo 1983]; 0.917 s-1 for 28 S rRNA [Wool 1984]; 0.000009 s-1 for GpA (pH 7.0, 25°C) [Lacadena 1998]; 0.0001 s-1 for ApA (pH 7.0, 25°C) [Lacadena 1998]; 0.000014 s-1 for ApA (pH 7.0, 37°C, mutant H50Q) [Lacadena 1999]; 0.000016 s-1 for ApA (pH 5.0, 37°C, mutant H50Q) [Lacadena 1999]; 0.0001 s-1 for ApA (pH 7.0, 37°C) [Lacadena 1999]; 0.0002 s-1 for ApA (pH 5.0, 37°C) [Lacadena 1999]; 0.000012 s-1 for ApA (pH 5.0, 37°C, mutant R121K) [Masip 2001]; 0.000079 s-1 for ApA (pH 5.0, 37°C, mutant R121Q) [Masip 2001]; 0.00027 s-1 for ApA (pH 5.0, 37°C, wild-type) [Masip 2001]; 0.00007 s-1 for ApA (Y48F mutant) [Alvarez-Garcia 2006]; 0.0001 s-1 for ApA (wild-type) [Alvarez-Garcia 2006]; 0.000051 s-1 for CpC [Herrero-Galan 2008]; 0.0001 s-1 for ApA [Herrero-Galan 2008]
Specific activity in Aspergillus giganteus: specific activity 18200 units/mg, 1 unit is the amount of protein causing 50% inhibition of protein synthesis in 0.001 ml of rabbit-reticulocyte lysate system [Liu 2002]
Function in Aspergillus giganteus: malfunction (mutations in alpha-sarcin, which impair alpha-sarcin's ability to inhibit protein synthesis, do not affect its cytotoxicity. The mutants are unable to activate Jun N-terminal kinase, thus the sarcin-ricin loop remains intact indicating that the alpha-sarcin mutants are catalytically inactive) [Alford 2009]; physiological function (both alpha-sarcin and ricin transfected cells demonstrate a dose-dependent decrease in viability at 48 hours, whereby ricin is more effective at low doses (50 ng) than alpha-sarcin. At concentrations greater than 250 ng, no further reduction in viability and approximately 20% of the cells remain viable. Direct cytoplasmic expression of alpha-sarcin and ricin in mammalian cells is cytotoxic: exogenous expression of both alpha-sarcin and ricin in HeLa cells results in decreased viability within 48 hours. Both alpha-sarcin and ricin induce cell death at similar rates, with ricin exhibiting slightly enhanced cytotoxicity. Direct expression of alpha-sarcin in Cos-7 cells also results in cytotoxicity. Although protein synthesis inhibition likely contributes to cell death, it is not required. alpha-Sarcin can promote cell death through a mechanism that is independent of rRNA cleavage and Jun N-terminal kinase activation) [Alford 2009]; physiological function (alpha-sarcin cleaves the large 23S rRNA at the universally conserved sarcin-ricin loop leading to complete inactivation of the ribosome and cellular death. alpha-Sarcin-treated ribosomes show no defects in mRNA and tRNA binding, peptide-bond formation and sparsomycin-dependent translocation, whereas activity of elongation factor G is strongly impaired) [Garcia-Ortega 2010]; the recombinant fusion enzyme scFvA33alphasarcin shows high specific toxicity against GPA33-positive tumoral colon carcinoma cell lines, cellular binding and internalization of recombinant enzyme fusion construct scFvA33alphasarcin, overview [Carreras-Sangra 2012]; physiological function the fungal ribotoxin alpha-sarcin is one of the most potent and specific toxins known. It is small, protease-resistant, thermostable and highly efficient towards the inactivation of ribosomes [Carreras-Sangra 2012]
Localisation in Aspergillus giganteus: extracellular [Lacadena 1995, Perez-Canadillas 2000, Masip 2001]; cytoplasm (both mutant and wild-type variants of alpha-sarcin localize to the nucleus and cytoplasm, where they colocalize with ribosomal marker RPS6) [Alford 2009]; nucleus (both mutant and wild-type variants of alpha-sarcin localize to the nucleus and cytoplasm, where they colocalize with ribosomal marker RPS6) [Alford 2009]
Variants in Aspergillus giganteus: E96A (mutagenised using the T7-GEN TM in vitro mutagenesis kit, 80% less cytotoxity to HeLa cells) [Lacadena 1995]; H137Q (substitution abolishes the catalytic activity) [Lacadena 1995]; E96Q (mutagenesis variant protein) [Lacadena 1999]; H137Q (mutagenesis variant protein) [Lacadena 1999]; H50/137Q (mutagenesis variant protein) [Lacadena 1999]; H50/137Q/E96Q (mutagenesis variant protein) [Lacadena 1999]; H50Q (mutagenesis variant protein) [Lacadena 1999]; C148S (point mutation constructed from cDNA clone) [Hwu 2000]; C6S (point mutation constructed from cDNA clone) [Hwu 2000]; R121K (oligonucleotide site-directed mutagenesis) [Masip 2001]; R121Q (oligonucleotide site-directed mutagenesis) [Masip 2001]; Y48F (mutant is produced in Escherichia coli and purified to homogeneity (ca. 3 mg/l of original bacterial culture)) [Alvarez-Garcia 2006]; H137Q (similar to the wild-type and mutant R121Q, this mutant is cytotoxic in HeLa cells or Cos-7 cells in a dose-dependent manner. Both GFP and luciferase expression are not inhibited) [Alford 2009]; R121Q (despite its reduced catalytic ability in vitro, the mutant is cytotoxic in HeLa cells or Cos-7 cells in a dose-dependent manner, that is only slightly reduced from that observed for wild-type. Both GFP and luciferase expression are not inhibited) [Alford 2009]; N54A (mutation in a conserved residue located in loop 2 of the protein, decrease in melting temperature. About 65% of wild-type activity with ribosomes and ribosomal loop RNA) [Siemer 2004]; N54D (mutation in a conserved residue located in loop 2 of the protein, decrease in melting temperature. About 60% of wild-type activity with ribosomes and ribosomal loop RNA) [Siemer 2004]; N54Q (mutation in a conserved residue located in loop 2 of the protein, decrease in melting temperature. About 24% and 68% of wild-type activity with ribosomes and ribosomal loop RNA, respectively) [Siemer 2004]; N54S (mutation in a conserved residue located in loop 2 of the protein, decrease in melting temperature. About 28 and 49% of wild-type activity with ribosomes and ribosomal loop RNA, respectively) [Siemer 2004]; N54Y (mutation in a conserved residue located in loop 2 of the protein, decrease in melting temperature. Loss of activity) [Siemer 2004]
Subunits in Aspergillus giganteus: dimer (dimeric form fails to inactivate ribosomes as well as to hydrolyze mini-stem-loop RNA, but is an effective ribonuclease in situ) [Cheung 1996]; monomer [Cheung 1996]; x * 45000, recombinant His-tagged enzyme fusion construct scFvA33alphasarcin, SDS-PAGE [Carreras-Sangra 2012]
Molecular weight in Aspergillus giganteus: 17000 Da [Wool 1984, Herrero-Galan 2008]; 16500 Da [Gasset 1995]; 15N-1H residual dipolar coupling NMR, alkyl poly(ethylene glycol)/alcohol mixture, 1 mM, pH 6.0, 25°C [Garcia-Mayoral 2005]; 45000 x * 45000, recombinant His-tagged enzyme fusion construct scFvA33alphasarcin, SDS-PAGE [Carreras-Sangra 2012]
pH optimum in Aspergillus giganteus: 5 [Lacadena 1999]
pH range in Aspergillus giganteus: 3-8.5 [Lacadena 1999]
Temperature range in Aspergillus giganteus: 30-70 °C [Masip 2001]
pH stability in Aspergillus giganteus: 3-8.5 [Lacadena 1999]
Thermal stability in Aspergillus giganteus: 52.6 °C (transition temperature Tm) [Gasset 1995]; 44 °C (melting temperature, mutants N54D, N54A) [Siemer 2004]; 45 °C (melting temperature, mutants N54Q) [Siemer 2004]; 46 °C (melting temperature, mutants N54S, N54Y) [Siemer 2004]; 52 °C (melting temperature of wild-type) [Siemer 2004]
Crystal structure in Aspergillus giganteus: alpha-sarcin three-dimensional structure determined by X-ray diffraction of single crystals of the toxin [Wool 1984]; 15N-1H residual dipolar coupling NMR, alkyl poly(ethylene glycol)/alcohol mixture, 1 mM, pH 6.0, 25°C, 24 Hz [Garcia-Mayoral 2005]; modeling of structure [Siemer 2004]
Cloning in Aspergillus giganteus: cloned and expressed in Escherichia coli [Lacadena 1995]; cloned and expressed in Escherichia coli TG2 [Sylvester 1997]; cloned and expressed in Escherichia coli RB791 [Lacadena 1999, Olmo 2001]; cloning of the genomic alpha-sarcin gene pGEM-T/FL-alpha plasmid, construction of the alpha-sarcin gene and its mutants by PCR, using genomic DNA as template [Hwu 2000]; cloned and expressed in Escherichia coli BL21(DE3) [Masip 2001]; deletion mutant delta(7-22) produced in Escherichia coli [Garcia-Ortega 2002]; alpha-sarcin cDNA cloned by consecutive annealing of overlapping primers followed by ligation into XhoI- and HindIII-sites in pcDNA3.1 or pcDNA3-mychis vector (C-terminal MycHis tag). alpha-Sarcin cDNA cloned into 3 × FLAG pMSCV to obtain a N-terminal 3 × Flag tagged version of alpha-sarcin. Expression of wild-type and mutant constructs in HeLa or Cos-7 cells [Alford 2009]; recombinant extracellular His-tagged enzyme fusion construct scFvA33alphasarcin from expression in Pichia pastoris strain KM71 by nickel affinity chromatgraphy [Carreras-Sangra 2012]; the His-tagged enzyme is fused to the single-chain variable fragment (scFv) of the monoclonal antibody that targets GPA33, the construct scFvA33alphasarcin is expressed in Pichia pastoris strain KM71 using the AOX1 promoter, subcloning in Escherichia coli DH5aF cells, and secretion to the medium [Carreras-Sangra 2012]; expression in Escherichia coli [Siemer 2004]
Purification in Aspergillus giganteus: recombinant enzyme [Lacadena 1995, Sylvester 1997, Lacadena 1999, Hwu 2000, Masip 2001]; deletion mutant DELTA(7-22) [Garcia-Ortega 2002]; to homogeneity [Garcia-Ortega 2010]
Application in Aspergillus giganteus: medicine (alpha-sarcin inhibits growth of tumors by inhibition of protein synthesis, protein induces apoptosis in tumor cells after internalization via endocytosis, alpha-sarcin is cytotoxic for normal human cells and for many tumor cell lines, particulary sarcoma and carcinoma, it shows a selective, high level of toxicity against cells with altered or damaged cell membranes, it is a promising candidate for the treatment of cancer and viral infections such as AIDS) [Endo 1982, Gasset 1995, Perez-Canadillas 2000, Masip 2001, Garcia-Ortega 2002]; medicine the recombinant fusion enzyme scFvA33alphasarcin shows high specific toxicity against GPA33-positive tumoral cell lines providing scientific evidence to sustain that scFvA33alphasarcin is a good immunotherapeutic candidate against GPA33-positive colon carcinomas [Carreras-Sangra 2012]
Names used in Aspergillus giganteus: alpha-sarcin [Garcia-Mayoral 2005, Alvarez-Garcia 2006, Herrero-Galan 2008, Alford 2009, Garcia-Ortega 2010, Carreras-Sangra 2012]; ribotoxin [Garcia-Mayoral 2005]
pH Optimum in Aspergillus giganteus: 7.5 assay at [Carreras-Sangra 2012]

Protein in Cyclocybe aegerita: AGT1 (C0HLG3) [Citores 2019, Tayyrov 2019, Landi 2017, Ruggiero 2018, Ruggiero 2019]; studied in [Lampitella 2021]
Substrates and products in Cyclocybe aegerita: 23S rRNA containing guanosine-adenosine pair + H2O -> an [RNA fragment]-3'-adenosine-3'-phosphate + a 5'-a hydroxy-guanosine-3'-[RNA fragment] [Citores 2019]; rabbit 28S rRNA containing guanosine-adenosine pair + H2O -> an [RNA fragment]-3'-adenosine-3'-phosphate + a 5'-a hydroxy-guanosine-3'-[RNA fragment] [Tayyrov 2019]; rabbit ribosomes + H2O -> ? (ribosomes isolated from reticulocyte lysate) [Tayyrov 2019]; Saccharomyces cerevisiae rRNA containing guanosine-adenosine pair + H2O -> an [RNA fragment]-3'-adenosine-3'-phosphate + a 5'-a hydroxy-guanosine-3'-[RNA fragment] [Landi 2017]; ageritin shows specific ribonucleolytic activity against the ribosomal sarcin-ricin loop in a rabbit reticulocytes assay [Ruggiero 2018]; rabbit reticulocyte 28S rRNA containing guanosine-adenosine pair + H2O -> an [RNA fragment]-3'-adenosine-3'-phosphate + a 5'-a hydroxy-guanosine-3'-[RNA fragment] [Ruggiero 2018]
Metals and ions in Cyclocybe aegerita: Mg2+ (ageritin strongly binds magnesium ions with low micromolar affinity, KD value 308 nM) [Ruggiero 2018]; activity is strongly metal-dependent and completely suppressed in the presence of EDTA [Ruggiero 2018]; ageritin's ribonucleolytic activity requires the presence of divalent cations, with a maximum activation in the presence of zinc ions [Ruggiero 2019]; Zinc (maximum activation in the presence of zinc ions) [Ruggiero 2019]; Mg2+ (dependent on) [Lampitella 2021]; ageritin shows strict metal ion-binding requirements for its ribonucleolytic activity, such as Zn2+ and Mg2+ [Lampitella 2021]; Zn2+ (dependent on) [Lampitella 2021]
Inhibitors (-) in Cyclocybe aegerita: EDTA (0.6 mM, complete loss of activity) [Ruggiero 2018]; EDTA [Ruggiero 2019]
KM in Cyclocybe aegerita: thermodynamics of enzyme reaction with liposomes [Lampitella 2021]
Function in Cyclocybe aegerita: physiological function (ageritin displayed antibacterial activity against Micrococcus lysodeikticus, activity against the tobacco mosaic virus RNA, endonuclease activity against a supercoiled plasmid, nuclease activity against genomic DNA, cytotoxicity to COLO 320, HeLa, and Raji cells by promoting apoptosis, and antifungal activity against the green mold Penicillium digitatum) [Citores 2019]; physiological function (ageritin heterologously expressed in Escherichia coli shows a strong toxicity against Aedes aegypti larvae yet not against nematodes. Entomotoxicity of ageritin is mediated by ribonucleolytic cleavage) [Tayyrov 2019]; physiological function (purified ageritin is able to inhibit protein synthesis in a rabbit reticulocyte lysate, with an IC50 value of 133 pM) [Landi 2017]; ageritin is a basic protein of 135 amino acid residues, with a single free cysteinyl residue in contrast to canonical ribotoxins that have two disulphide bridges [Lampitella 2021]; physiological function (ageritin is a specific ribonuclease, isolated from the basidiomycete fungus Agrocybe aegerita, that cleaves ribosomal RNA resulting in an irreversibly block of protein synthesis. The extreme specificity of ageritin for rRNA is due to the cleavage of a single phosphodiester bond in a highly conserved region, known as sarcin-ricin loop (SRL), evolutionarily conserved from bacteria to mammalians, and involved in the binding of elongation factors. The SRL sequence is also the target of ribotoxins, specific extracellular ribonucleases, produced by several fungal ascomycetes species, such as Aspergillus giganteus, from which has been isolated alpha-sarcin, the prototype of this enzyme family. Ageritin and other ribotoxins are able to inhibit protein synthesis by releasing a small rRNA fragment known as alpha-fragment, when incubated with several eukaryotic and prokaryotic ribosomes. Analysis of the cytotoxicity of argeritin against simian-virus-40-transformed mouse fibroblasts (SVT2 cells) and the parental non-transformed BALB/c 3T3 cell lines. Ageritin shows selective cytotoxic activity. Internalization of ageritin in BALB/c 3T3 and SVT2 cells. Selective antitumor activity of ageritin. Interaction analysis of argeritin with model membranes shows that increasing ageritin concentrations lead to a progressive decrease of enthalpy change of the pre-transition peak, indicating a strong perturbation of the lipids head groups of the bilayer upon protein interaction) [Lampitella 2021]
Expression in Cyclocybe aegerita: up-regulated (expression is highly induced during fruiting) [Tayyrov 2019]
Localisation in Cyclocybe aegerita: cytoplasm (sequence lacks a signal peptide for classical secretion) [Tayyrov 2019]
Source tissue in Cyclocybe aegerita: basidiocarp [Lampitella 2021]; fruit body [Lampitella 2021]
Subunits in Cyclocybe aegerita: monomer (1 * 17000, SDS-PAGE) [Landi 2017]; monomer (1 * 16000, SDS-PAGE, 1 * 14803, calculated from sequence) [Ruggiero 2018]; ageritin is a basic protein of 135 amino acid residues, with a single free cysteinyl residue in contrast to canonical ribotoxins that have two disulphide bridges [Lampitella 2021]
Molecular weight in Cyclocybe aegerita: 17000 Da (gel filtration) [Landi 2017]; 14400 Da (gel filtration) [Ruggiero 2018]
pI in Cyclocybe aegerita: 9.5 (isoelectric focusing) [Landi 2017]
Thermal stability in Cyclocybe aegerita: 78 °C (melting temperature) [Ruggiero 2018]; ageritin presents high thermal stability [Lampitella 2021]
Stability in Cyclocybe aegerita: in guanidinium hydrochloride, half-completion of denaturing transition occurs at 5.1 M [Ruggiero 2018]; ageritin presents high thermal and chemical stability [Lampitella 2021]
Crystal structure in Cyclocybe aegerita: modeling of the catalytic metal binding site of ageritin, made of the putative triad Asp68, Asp70 and His77. Ageritin has the structure and function of an RNase but a Mg2+/Zn2+-dependent mechanism of action [Ruggiero 2019]
Cloning in Cyclocybe aegerita: expression in Escherichia coli [Tayyrov 2019]
Purification in Cyclocybe aegerita: native enzyme from fruiting bodies by precipitation at pH 4.0, cation exchange chromatography, gel filtration, and again cation exchange chromatography, to homogeneity [Lampitella 2021]
Application in Cyclocybe aegerita: medicine (enzyme displays cytotoxity against tumour cells. The ribotoxin dose, able to inhibit by 50% the mitochondrial redox activity of C6 glial cells, is equal to 4.58 microg/ml (0.316 microM). A ribotoxin dose of 8.41 microg/ml inhibits by 50% human SK-N-BE(2)-C neuroblastoma cells and of 9.46 microg/ml U-251 glioma cells) [Landi 2017]
Names used in Cyclocybe aegerita: AGT1 [Tayyrov 2019]; AAE3_01767 [Landi 2017, Ruggiero 2018]; ageritin [Landi 2017, Lampitella 2021]; ribotoxin-like protein [Lampitella 2021]

References:
[Endo 1982] Endo, Y.; Wool, I.G. The site of action of alpha-sarcin on eukaryotic ribosomes. The sequence at the alpha-sarcin cleavage site in 28 S ribosomal ribonucleic acid (1982), J. Biol. Chem., 257, 9054-9060.
[Endo 1983] Endo, Y.; Huber, P.W.; Wool, I.G. The ribonuclease activity of the cytotoxin alpha-sarcin. The characteristics of the enzymatic activity of alpha-sarcin with ribosomes and ribonucleic acids as substrates (1983), J. Biol. Chem., 258, 2662-2667.
[Wool 1984] Wool, I.G. The mechanism of the action of the cytotoxic nuclease alpha-sarcin and its use to analyze ribosome structure (1984), Trends Biochem. Sci., 9, 14-17.
[Stirpe 1988] Stirpe, F.; Bailey, S.; Miller, S.P.; Bodley, J.W. Modification of ribosomal RNA by ribosome-inactivating proteins from plants (1988), Nucleic Acids Res., 16, 1349-1357.
[Ling 1994] Ling, J.; Liu, W.; Wang, T.P. Cleavage of supercoiled double-stranded DNA by several ribosome-inactivating proteins in vitro (1994), FEBS Lett., 345, 143-146.
[Gasset 1995] Gasset, M.; Mancheno, J.M.; Laynez, J.; Lacadena, J.; Fernandez-Ballester, G.; Martinez del Pozo, A.; Onaderra, M.; Gavilanes, J.G. Thermal unfolding of the cytotoxin alpha-sarcin: phospholipid binding induces destabilization of the protein structure (1995), Biochim. Biophys. Acta, 1252, 126-134.
[Lacadena 1995] Lacadena, J.; Mancheno, J.M.; Martinez-Ruiz, A.; Martinez del Pozo, A.; Gasset, M.; Onaderra, M.; Gavilanes, J.G. Substitution of histidine-137 by glutamine abolishes the catalytic activity of the ribosome-inactivating protein alpha-sarcin (1995), Biochem. J., 309, 581-586.
[Cheung 1996] Cheung, J.I.; Wang, Y.R.; Lin, A. Substrate specificity of monomeric and dimeric alpha-sarcin (1996), FEBS Lett., 386, 60-64.
[Sylvester 1997] Sylvester, I.D.; Roberts, L.M.; Lord, J.M. Characterization of prokaryotic recombinant Aspergillus ribotoxin alpha-sarcin (1997), Biochim. Biophys. Acta, 1358, 53-60.
[Hao 1998] Hao, J.J.; Xu, Y-z.; Geng, C.d.; Liu, W.Y.; Wang, E.d; Gong, Z.z.; Ulbrich, N. Purification of alpha-sarcin and an antifungal protein from Aspergillus giganteus by blue sepharose CL-6B affinity chromatography (1998), Protein Expr. Purif., 14, 295-301.
[Lacadena 1998] Lacadena, J.; Martinez del Pozo, A.; Lacadena, V.; Martinez-Ruiz, A.; Mancheno, J.M.; Onaderra, M.; Gavilanes, J.G. The cytotoxin alpha-sarcin behaves as a cyclizing ribonuclease (1998), FEBS Lett., 424, 46-48.
[Lacadena 1999] Lacadena, J.; Martinez del Pozo, A.; Martinez-Ruiz, A.; Perez-Canadillas, J.M.; Bruix, M.; Mancheno, J.M.; Onaderra, M.; Gavilanes, J.G. Role of histidine-50, glutamic acid-96, and histidine-137 in the ribonucleolytic mechanism of the ribotoxin alpha-sarcin (1999), Proteins, 37, 474-484.
[Hwu 2000] Hwu, L.; Huang, K.; Chen, D.; Lin, A. The action mode of the ribosome-inactivating protein alpha-sarcin (2000), J. Biomed. Sci., 7, 420-428.
[Perez-Canadillas 2000] Perez-Canadillas, J.M.; Santoro, J.; Campos-Olivas, R.; Lacadena, J.; Martinez del Pozo, A.; Gavilanes, J.G.; Rico, M.; Bruix, M. The highly refined solution structure of the cytotoxic ribonuclease alpha-sarcin reveals the structural requirements for substrate recognition and ribonucleolytic activity (2000), J. Mol. Biol., 299, 1061-1073.
[Xu 2000] Xu, Y.Z.; Liu, W.Y. Effects of the active aldehyde group generated by RNA N-glycosidase in the sarcin/ricin domain of rat 28S ribosomal RNA on peptide elongation (2000), Biol. Chem., 381, 113-119.
[Masip 2001] Masip, M.; Lacadena, J.; Mancheno, J.M.; Onaderra, M.; Martinez-Ruiz, A.; Martinez del Pozo, A.; Gavilanes, J.G. Arginine 121 is a crucial residue for the specific cytotoxic activity of the ribotoxin alpha-sarcin (2001), Eur. J. Biochem., 268, 6190-6196.
[Olmo 2001] Olmo, N.; Turnay, J.; Gonzalez de Buitrago, G.; Lopez de Silanes, I.; Gavilanes, J.G.; Lizarbe, M.A. Cytotoxic mechanism of the ribotoxin alpha-sarcin. Induction of cell death via apoptosis (2001), Eur. J. Biochem., 268, 2113-2123.
[Garcia-Ortega 2002] Garcia-Ortega, L.; Masip, M.; Mancheno, J.M.; Onaderra, M.; Lizarbe, M.A.; Garcia-Mayoral, M.F.; Bruix, M.; Martinez del Pozo, A.; Gavilanes, J.G. Deletion of the NH2-terminal beta-hairpin of the ribotoxin alpha-sarcin produces a nontoxic but active ribonuclease (2002), J. Biol. Chem., 277, 18632-18639.
[Larsson 2002] Larsson, S.L.; Sloma, M.S.; Nygard, O. Conformational changes in the structure of domains II and V of 28S rRNA in ribosomes treated with the translational inhibitors ricin or alpha-sarcin (2002), Biochim. Biophys. Acta, 1577, 53-62.
[Liu 2002] Liu, R.s.; Huang, H.; Yang, Q.; Liu, W.Y. Purification of alpha-sarcin and an antifungal protein from mold (Aspergillus giganteus) by chitin affinity chromatography (2002), Protein Expr. Purif., 25, 50-58.
[Garcia-Mayoral 2005] Garcia-Mayoral, M.F.; Pantoja-Uceda, D.; Santoro, J.; Martinez del Pozo, A.; Gavilanes, J.G.; Rico, M.; Bruix, M. Refined NMR structure of alpha-sarcin by 15N-1H residual dipolar couplings (2005), Eur. Biophys. J., 34, 1057-1065.
[Alvarez-Garcia 2006] Alvarez-Garcia, E.; Garcia-Ortega, L.; Verdun, Y.; Bruix, M.; Martinez del Pozo, A.; Gavilanes, J.G. Tyr-48, a conserved residue in ribotoxins, is involved in the RNA-degrading activity of alpha-sarcin (2006), Biol. Chem., 387, 535-541.
[Herrero-Galan 2008] Herrero-Galan, E.; Lacadena, J.; Martinez Del Pozo, A.; Boucias, D.G.; Olmo, N.; Onaderra, M.; Gavilanes, J.G. The insecticidal protein hirsutellin A from the mite fungal pathogen Hirsutella thompsonii is a ribotoxin (2008), Proteins, 72, 217 - 228.
[Alford 2009] Alford, S.; Pearson, J.; Carette, A.; Ingham, R.; Howard, P. alpha-Sarcin catalytic activity is not required for cytotoxicity (2009), BMC Biochem., 10, 9-9.
[Garcia-Ortega 2010] Garcia-Ortega, L.; Alvarez-Garcia, E.; Gavilanes, J.G.; Martinez-Del-Pozo, A.; Joseph, S. Cleavage of the sarcin-ricin loop of 23S rRNA differentially affects EF-G and EF-Tu binding (2010), Nucleic Acids Res., 38, 4108-4119.
[Carreras-Sangra 2012] Carreras-Sangra, N.; Tome-Amat, J.; Garcia-Ortega, L.; Batt, C.A.; Onaderra, M.; Martinez-del-Pozo, A.; Gavilanes, J.G.; Lacadena, J. Production and characterization of a colon cancer-specific immunotoxin based on the fungal ribotoxin alpha-sarcin (2012), Protein Eng. Des. Sel., 25, 425-435.
[Citores 2019] Citores, L.; Ragucci, S.; Ferreras, J.M.; Di Maro, A.; Iglesias, R. Ageritin, a ribotoxin from poplar mushroom (Agrocybe aegerita) with defensive and antiproliferative activities (2019), ACS Chem. Biol., 14, 1319-1327 .
[Tayyrov 2019] Tayyrov, A.; Azevedo, S.; Herzog, R.; Vogt, E.; Arzt, S.; Luethy, P.; Mueller, P.; Ruehl, M.; Hennicke, F.; Kuenzler, M. Heterologous production and functional characterization of ageritin, a novel type of ribotoxin highly expressed during fruiting of the edible mushroom Agrocybe aegerita (2019), Appl. Environ. Microbiol., 85, e01549 .
[Miller 1988] Miller, S.P.; Bodley, J.W. Alpha-sarcin cleaves ribosomal RNA at the alpha-sarcin site in the absence of ribosomal proteins (1988), Biochem. Biophys. Res. Commun., 154, 404-410 .
[Landi 2017] Landi, N.; Pacifico, S.; Ragucci, S.; Iglesias, R.; Piccolella, S.; Amici, A.; Di Giuseppe, A.M.A.; Di Maro, A. Purification, characterization and cytotoxicity assessment of ageritin The first ribotoxin from the basidiomycete mushroom Agrocybe aegerita (2017), Biochim. Biophys. Acta, 1861, 1113-1121 .
[Ruggiero 2018] Ruggiero, A.; Garcia-Ortega, L.; Ragucci, S.; Russo, R.; Landi, N.; Berisio, R.; Di Maro, A. Structural and enzymatic properties of Ageritin, a novel metal-dependent ribotoxin-like protein with antitumor activity (2018), Biochim. Biophys. Acta, 1862, 2888-2894 .
[Siemer 2004] Siemer, A.; Masip, M.; Carreras, N.; Garcia-Ortega, L.; Onaderra, M.; Bruix, M.; Del Pozo, A.M.; Gavilanes, J.G. Conserved asparagine residue 54 of alpha-sarcin plays a role in protein stability and enzyme activity (2004), Biol. Chem., 385, 1165-1170 .
[Marchant 1994] Marchant, A.; Hartley, M.R. Mutational studies on the alpha-sarcin loop of Escherichia coli 23S ribosomal RNA (1994), Eur. J. Biochem., 226, 141-147 .
[Ruggiero 2019] Ruggiero, A.; Garcia-Ortega, L.; Moreira, M.; Ragucci, S.; Landi, N.; Di Maro, A.; Berisio, R. Binding and enzymatic properties of ageritin, a fungal ribotoxin with novel zinc-dependent function (2019), Int. J. Biol. Macromol., 136, 625-631 .
[Chan 1983] Chan, Y.L.; Endo, Y.; Wool, I.G. The sequence of the nucleotides at the alpha-sarcin cleavage site in rat 28 S ribosomal ribonucleic acid (1983), J. Biol. Chem., 258, 12768-12770 .
[Miller 1991] Miller, S.P.; Bodley, J.W. Alpha-sarcin cleavage of ribosomal RNA is inhibited by the binding of elongation factor G or thiostrepton to the ribosome (1991), Nucleic Acids Res., 19, 1657-1660 .
[Lampitella 2021] Lampitella, E.; Landi, N.; Oliva, R.; Gaglione, R.; Bosso, A.; De Lise, F.; Ragucci, S.; Arciello, A.; Petraccone, L.; Pizzo, E.; Del Vecchio, P.; Di Maro, A. Toxicity and membrane perturbation properties of the ribotoxin-like protein Ageritin (2021), J. Biochem., 170, 473-482.